Temporal regulation of Lsp1 O-GlcNAcylation and phosphorylation during apoptosis of activated B cells
Temporal regulation of Lsp1 O-GlcNAcylation and phosphorylation during apoptosis of activated B cells. Jung-Lin Wu, et al. Nat Commun. 2016;7:12526. PMC4999498, F2

The quantitative change in the levels of phosphopeptides in the BCR signalosome after anti-IgM treatment is indicated on the left half of the circle for each protein; the change from pretreatment with TG is shown on the right half. The colours red, green and grey represent overexpression (ratio >2), downregulation (ratio <0.5) or no change in the phosphorylation site of each protein, respectively. Sample A represents B cells without treatment. Sample B represents activated B cells on treatment with anti-IgM (10 μg ml−1) for 10 min; sample C was also pretreated with TG (0.1 μM) for 8 h. Circles with solid lines represent known molecules in BCR signalling, while those depicted in dashed lines have not been reported in this pathway but are added through using Ingenuity Pathways Analysis and literature mining (CD45 is PTPRC, BCAP is Pik3ap1, SHIP is Inpp5D, PKC is PRKC and Bam32 is DAPP1).

Text mining of the figure suggests these Homo sapiens genes: CXCR4, CD44, CD74, ABL1, LYN, SYK, DOK3, BLNK, RHOA, MAGI3, PTEN, BTK, MTOR, PLCG2, DOCK2, CDC42, BAD, RAP2A, GRP, TERT, AKAP12, CAT, APC, APBB1IP, ESR1, MEF2C, HDAC2, SP100, SIN3A, GRB2, CD19
